Urethane (part 2 of 2)
Homo sapiens, Comparative Toxicogenomics Database, MeSH D014520

Urethane results in increased expression of mRNA:
- A4GALT, AACS, AAK1, AAMDC, ABCB1, ABCB9, ABCC5, ABCD1, ABHD15, ABHD17B, ABHD4, ABHD5, ABHD8, ABI1, ABLIM3, ABTB1, ABTB2, ACAP2, ACBD7, ACER2, ACER3, ACLY, ACSBG1, ACSL3, ACTC1, ACVR1, ACVR1B, ACVR1C, ACVR2A, ADAM22, ADAMTS17, ADAMTS4, ADAT3, COQ8A, ADIPOR1, ADIPOR2, ADM, ADPRM, AFF4, AGAP1, AGO1, AGO3, AHCYL2, AHDC1, AHNAK, AHNAK2, AHSA1, AKAP8L, AKT1S1, ALAS1, ALKBH5, AMFR, AMIGO3, AMMECR1L, AMPD3, ANKRD10, ANKRD11, ANKRD12, ANKRD13A, ANKRD13C, ANKRD33B, ANKRD34A, ANKRD42, ANKRD50, ANKRD54, ANKS1B, ANO10, ANOS1, ANTXR2, AOC2, AP1AR, AP2B1, AP4B1, APAF1, APBB1, APC, APLP2, APP, AQP3, ARAP2, ARB2A, ARC, ARF6, ARHGAP17, ARHGAP21, ARHGAP32, ARHGAP39, ARHGAP42, ARHGAP5, ARHGEF11, ARHGEF18, ARHGEF2, ARID3B, ARID4B, ARK2N, ARL15, ARL4C, ARL4D, ARL6IP1, ARL6IP6, ARL8B, ARMC7, ARMCX5-GPRASP2, ARMH4, ARRDC2, ARRDC3, ARRDC4, ASB8, ASF1B, ASMT, ASMTL, ASNS, ATAD1, ATF3, ATF4, ATG14, ATG2A, ATG2B, ATG4A, ATG4B, ATG9A, ATOSA, ATOSB, ATP10D, ATP11A, ATP11B, ATP1A3, ATP1B2, ATP1B3, ATP2A1, ATP5MGL, MT-ATP6, ATP6V0A1, ATP6V0B, ATP6V0C, ATP6V0D1, ATP6V0D2, ATP6V1D, ATP6V1G2, ATP6V1H, ATXN1, ATXN2, ATXN2L, AVPI1, AZIN2, B3GNT2, B4GALT4, BACH1, BAG3, BAGE2 (PMID 28818685)
- BAHD1, BAIAP2, BAIAP3, BAK1, BAMBI, BAZ2A, BBC3, BBS12, BBX, BCAR1, BCAR3, BCAS3, BCL2L11, BCL6, BCL7B, BCL9, BCLAF3, BCORL1, BHMT, BIK, BLOC1S3, BMAL1, BMP6, BMP8A, BMP8B, BMPR2, BPGM, BRAP, BRAT1, BRD10, BRD4, BRF2, BRMS1L, BROX, BRWD3, BSG, BTBD3, BTBD9, BTG1, BTN2A1, BUD31, C11orf96, C12orf57, PRMT2IP, C15orf62, C16orf46, C17orf58, C1orf56, C1QL4, C21orf91, C2CD2L, TSLIG2, C2orf81, C3orf38, C3orf52, C5AR1, C5orf34, C6orf62, C9orf72, C9orf78, CA12, CACFD1, CACHD1, CACNB1, CACTIN, CACUL1, CALCOCO2, CALM1, CALR, CAMLG, CAMSAP3, CANT1, CAPN10, CAPN5, CAPRIN2, CARD19, CARHSP1, CARMIL3, CASP9, CASTOR2, CAVIN1, CBARP, CBFA2T2, CBFB, CBL, CBLB, CBX4, CCDC112, CCDC120, CCDC126, CCDC127, CCDC134, CCDC17, CCDC174, CCDC186, CCDC28A, CCDC32, CCDC77, CCDC9, CCDC92, CCN2, CCND3, CCNDBP1, CCNE2, CCNG2, CCNT1, CCNYL1, CCPG1, CCSAP, CCSER2, CD274, CD55, CD68, CDADC1, CDC14A, CDC25B, CDC25C, CDC34, CDC42BPA, CDC42BPB, CDC42EP2, CDC42EP3, CDC42EP4, CDCA2, CDCA5, CDCA8, CDHR5, CDIPT, CDK12, CDK13, CDK17, CDK2AP2, CDK7, CDK8, CDKN1A, CDKN2B, CDKN2D, CDON, CDR2L, CDYL, CDYL2, CEACAM20, CEBPB, CEMIP2, CENPE, CENPF, CEP104, CEP128, CEP164, CEP44 (PMID 28818685)
- CEP57L1, CEP70, CEP76, CEP85, CEP85L, CEP97, CERS6, CFAP20, CGNL1, CHAC1, CHCHD7, CHD2, CHEK2, CHGB, CHIC2, CHKA, CHMP4C, CHORDC1, CHP1, CHPF, CHRFAM7A, CHRNA7, CHST12, CHST3, CHST7, CILP2, CIMAP3, CIRSR, CITED2, CKAP2L, CKS2, CLASRP, CLCN3, CLDN4, CLDND1, CLEC16A, CLIP2, CLPTM1, CLSTN1, CMTM6, CNEP1R1, CNKSR1, CNNM2, CNNM4, CNOT3, CNOT4, CNST, COL6A1, COL6A2, COMP, COTL1, CPEB2, CPEB3, CPEB4, CPSF6, CREBBP, CREBRF, CRIM1, CRIPT, CRISPLD2, CRLF3, CRTC2, CRY1, CRYBG3, CSGALNACT2, CSNK1A1, CSNK1A1L, CSNK1D, CSNK1E, CSNK1G1, CSNK1G3, CSNK2A2, CSRNP1, CSRP2, CTDSP2, CTH, CTR9, CTSB, CTSL, CTTNBP2NL, CYB561D1, CYLD, CYP1B1, CYP2J2, CYP7B1, MT-CYB, CYTH2, CYTH3, DAAM1, DAGLB, DAPK3, DCAF12, DCBLD1, DCP2, DCUN1D1, DCUN1D3, DDIT3, DDIT4, DEDD2, DEGS1, DENND2C, DEPP1, DESI2, DGKQ, DHRS2, DHX38, DIAPH3, DIPK2A, DISP1, DISP3, DLG2, DLGAP4, DLL4, DLX1, DLX2, DMPK, DMTF1, DMWD, DNAAF3, DNAH3, DNAJA1, DNAJB1, DNAJB2, DNAJB4, DNAJB6, DNAJB9, DNAJC1, DNAJC24, DNAJC3, DNAJC6, DNMBP, DOP1B, DPEP2, DPF1, DPF2, DPH3P1, DPY19L2, DPYSL3, DR1, DRP2, DSEL, DSP, DSTYK, DUSP1, DUSP10, DUSP14, DUSP15, DUSP18, DUSP5, DUSP6 (PMID 28818685)
- DUSP7, DYNC1H1, DYNLL2, DYRK1A, DYRK2, DYRK3, E2F7, ECD, ECE1, ECM1, EEF1D, EEF2, EEIG1, EEIG2, EEPD1, EFNB1, EFNB2, EFR3B, EGLN1, EGLN2, EGLN3, EGR1, EGR2, EHD1, EHD4, EHF, EID3, EIF1, EIF1B, EIF2AK3, EIF4A3, EIF4EBP3, ELF3, ELK1, ELK4, ELL2, ELMO2, ELOF1, ELOVL3, ELOVL4, ELOVL7, EMC3, ENTREP1, EP300, EPB41L5, EPC2, EPG5, EPHB2, EPHB3, EPHB6, EPPK1, EPS8, ERBIN, ERCC6, ERN1, ERO1B, ERRFI1, ESAM, ESS2, ESYT3, ETFDH, ETNK1, ETV3L, ETV5, EVA1B, EVI5, EXOC8, EXT1, EZH2, EZR, FAF1, FAM117A, FAM117B, FAM153A, FAM161B, FAM171A2, FAM171B, FAM220A, FAM222A, FAM222B, FAM241A, FAM241B, FAM3C, FAM43A, FAM43B, FAM53C, FAM76B, FARP2, FASTKD5, FBRS, FBXL18, FBXL20, FBXL3, FBXO24, FBXO30, FBXO32, FBXO33, FBXO34, FBXO44, FBXO46, FBXO8, FBXW7, FEM1B, FEM1C, FGD4, FGD6, FGF18, FGFR1, FGFR1OP2, FGFR3, FGFRL1, FHDC1, FHIP1A, FHIP2A, FICD, FKBP5, FKBP6, FKBPL, FLNA, FMR1, FNBP1, FNBP1L, FNIP2, FOS, FOSB, FOSL2, FOXC1, FOXD1, FOXK2, FOXO3, FOXO4, FOXP4, FPGT-TNNI3K, FRG1, FRG2, FRK, FRMD4A, FRMD4B, FSCN1, FST, FXR1, FXR2, FYN, FZD6, FZD7, FZD9, FZR1, G6PC1, GAB2, GABARAPL1 (PMID 28818685)
- GADD45B, GALNS, GALNT10, GALNT18, GALR2, GAN, GAREM1, GARRE1, GARS1, GAS2L3, GATA2, GATAD2A, GATAD2B, GBA2, GBF1, GBP2, GCC1, GCGR, GCH1, GCLC, GCM1, GCNA, GCNT1, GDAP2, GDE1, GDF15, GDI1, GEM, GET1, GFOD1, GFOD2, GFPT2, GIT1, GKAP1, GLCCI1, GLCE, GLIPR2, GLS, GLUL, GM2A, GMEB1, GMIP, GNA11, GNA12, GNAI2, GNAQ, GNPDA2, GNPTAB, GOLGA6L9, GOLGB1, GOLM1, GOLPH3L, GOT1, GP1BA, GPAT4, GPATCH11, GPATCH2, GPATCH2L, GPATCH3, GPBP1, GPBP1L1, GPC4, GPC5, GPHN, GPR137, GPR137B, GPR75, GPRC5C, GPRC5D, GPRIN1, GPSM2, GRAMD2B, GRHL1, GRIN2C, GRN, GRPEL2, GSK3A, GSK3B, GSKIP, GTF2B, GTPBP1, GUK1, GXYLT1, GZF1, H1-10, H2AC18, H2AC19, H2AC6, H2BC12, H2BC4, H2BC5, H2BC6, H3C6, H4C16, HABP2, HAL, HAP1, HAPSTR1, HARBI1, HAS3, HAUS3, HBA1, HBA2, HBEGF, HBP1, HCFC2, HCN2, HDAC5, HDAC8, HEATR5B, HECA, HECTD4, HELZ2, HERC1, HERC4, HERPUD1, HERPUD2, HEXIM1, HEY2, HIC1, HINFP, HIPK1, HIPK3, HIVEP2, HLA-E, HMBOX1, HMG20B, HMGCR, HMGN4, HMOX2, HOXA5, HPCAL1, HS3ST3A1, HS3ST3B1, HS6ST1, HSD17B11, HSD17B7, HSPA13, HSPA1A, HSPA1B, HSPA1L, HSPA2, HSPA4L, HSPA6, HSPA8, HSPH1, HUS1, HUS1B, HYCC1, HYCC2 (PMID 28818685)
- IDI1, IDS, IER2, IER3, IER5, IER5L, IFFO2, IFIT2, IFITM10, IFRD1, IGBP1, IGF2R, IGFBP1, IGFBP3, IHH, IK, IKZF5, IL16, IL20RB, IL3RA, IMMP2L, IMPA1, INCENP, ING1, INO80D, INPP4A, INPP5A, INPP5K, INSR, INTS15, IP6K1, IP6K2, IPMK, IQCN, IQSEC2, IRAK2, IRGQ, ISL2, ITGA2, ITGA2B, ITGA5, ITM2C, ITPKC, ITPR1, ITPRID2, ITSN2, JAG1, JAK1, JAK2, JAM3, JDP2, JMY, JPH4, JPT1, JUN, JUNB, JUND, JUP, KAT2B, KATNA1, KBTBD2, KBTBD3, KBTBD8, KCMF1, KCNC3, KCND1, KCNIP2, KCNJ14, KCNK13, KCNMB4, KCNN2, KCTD10, KCTD13, KCTD2, KCTD5, KCTD6, KDM1B, KDM2A, KDM3A, KDM4A, KDM4B, KDM5A, KDM5B, KDM6B, KDSR, KHDC4, KHDRBS3, KIAA0586, KIAA1549, KIAA1958, KIDINS220, KIF13B, KIF1B, KIF20A, KIF21B, KIF3A, KIF3B, KIF3C, KIF4A, KIF4B, KIF5A, KIFAP3, KITLG, KLF10, KLF4, KLF5, KLF6, KLHL11, KLHL15, KLHL2, KLHL21, KLHL24, KLHL25, KLHL28, KLHL36, KLHL42, KMT2C, KMT5B, KMT5C, KPNA4, KRT1, KRT37, KTI12, LARGE1, LARP1B, LATS2, LBH, LCA5, LCOR, LDB1, LDLR, LEMD2, LENG1, LENG8, LFNG, LGMN, LIFR, LIN37, LINC02693, LIPG, LIPH, LMBR1L, LMO4, LMTK2, LNX2, LPAR5, LRCH4, LRIF1, LRIG1, LRP12 (PMID 28818685)
- LRP6, LRRC15, LRRC24, LRRC57, LRRC58, LRRC8A, LRRC8B, LRRC8E, LRRTM4, LRWD1, LSMEM1, LSR, LUC7L3, LURAP1L, LUZP1, LY6G5C, LYN, LYPD3, LYST, MACO1, MADD, MAF1, MAFA, MAFB, MAFF, MAFG, MAFK, MAGI3, MAK, MAN1A2, MANBA, MANF, MAP1A, MAP1LC3B, MAP1LC3B2, MAP1LC3BP1, MAP1S, MAP2K1, MAP2K2, MAP2K3, MAP2K5, MAP2K7, MAP3K11, MAP3K12, MAP3K14, MAP3K3, MAP3K6, MAP3K9, MAP7D1, MAPK1IP1L, MAPK8, MAPKAPK2, MAPKBP1, MAPRE2, MARCKSL1, MARF1, MARK2, MARK3, MARK4, MB, MBD1, MBD5, MBD6, MBNL1, MBNL2, MBP, MCL1, MCOLN1, MCTP1, MED12L, MED13L, MED18, MED19, MED20, MED21, MED23, MED26, MEF2A, MEF2B, MEF2D, MEGF9, MEIS1, MEPCE, MERTK, METRNL, METTL14, METTL15, MEX3B, MEX3C, MFAP3, MFGE8, MFSD6, MGAM, MIA3, MICAL3, MICALL2, MICB, MIDN, MIER2, MIGA2, MINDY1, MINDY2, MIPOL1, MITF, MKNK2, MKRN1, MKRN2, MLLT3, MMP2, MOAP1, MOB1B, MOB2, MON1A, MON1B, MORC3, MPZL3, MRNIP, MROH6, MRPS6, MRTFA, MSL2, MSLN, MSX1, MT1E, MT1G, MT2A, MTF1, MTMR3, MTMR9, MTRF1L, MTRFR, MTRNR2L10, MTURN, MUC20, MXD1, MXD4, MXI1, MYADM, MYBL1, MYC, MYCL, MYH11, MYH7, MYH9, MYLIP, MYO1D, MYO1E, MYO5A, MYO6, MYO9A (PMID 28818685)
- MZF1, N4BP2L1, NAA30, NAA60, NACAD, NAPG, NARF, NAT1, NATD1, NBR1, NCAM2, NCK2, NCKAP5L, NCOA1, NCOA3, NCOA6, NCOA7, MT-ND4, MT-ND4L, MT-ND6, NDEL1, NDFIP1, NDFIP2, NSMCE3, NDRG1, NEK7, NEO1, NFAT5, NFATC3, NFE2L1, NFKBIE, NFKBIZ, NFYA, NGFR, NHERF1, NIPA1, NIPAL3, NIPBL, NKX3-1, NMT2, NOA1, NOCT, NOD1, NOSIP, NOTCH1, NPC1, NPC2, NPPC, NPTN, NR0B2, NR2C2, NR2F1, NR3C2, NR4A1, NR4A3, NR6A1, NRARP, NRBF2, NRBP1, NRF1, NRIP3, NRTN, NSMCE2, NSUN3, NUDT19, NUFIP2, NUMA1, NUMB, NUSAP1, NUTM2D, NXF1, OAT, OAZ2, OGA, OGFRL1, OMP, OPTN, ORMDL3, OS9, OSBP, OSBPL1A, OSBPL2, OSBPL8, OSER1, OSGIN1, OSGIN2, OSR1, OSR2, OTUD1, OTUD3, OTUD5, OTUD7B, P2RX2, PABPC4, PACC1, PACSIN2, PAG1, PANK3, PAPOLG, PAQR3, PARD3B, PAX6, PBX3, PBXIP1, PCBP2, PCDH1, PCDH19, PCF11, PCK1, PCLO, PCMTD1, PCNT, PCSK5, PDCD4, PDCL, PDE4DIP, PDGFD, PDLIM5, PDP1, PDPK1, PDRG1, PDZD8, PDZRN3, PEA15, PEAK1, PELI1, PELO, PER1, PERP, PFKFB4, PGAM2, PGBD2, PGBD3, PGD, PGF, PGM2L1, PHACTR4, PHF21A, PHF8, PHLDA2, PHLDB1, PHLPP2, PHTF1, PHTF2, PI4K2A, PIAS3, PIAS4, PIERCE2, PIGG, PIGH (PMID 28818685)
- PIK3IP1, PIK3R1, PIK3R3, PIKFYVE, PIM1, PIM2, PIM3, PINK1, PIP4K2A, PIP4K2C, PIP4P2, PIP5K1C, PITHD1, PITPNC1, PITX3, PIWIL2, PJA2, PKD1, PKIB, PKNOX1, PLA2G15, PLAG1, PLAGL1, PLCG1, PLCG2, PLCL1, PLCXD2, PLEC, PLEKHA3, PLEKHF2, PLEKHH3, PLEKHM1, PLEKHM2, PLEKHM3, PLEKHO2, PLGLB1, PLIN3, PLIN4, PLIN5, PLK2, PLPPR2, PLXNA2, PLXNA3, PMAIP1, PNISR, PNP, PNPLA2, PNPLA8, PNRC1, PODXL, POGLUT2, POLG, POLR2A, POLR3G, POMGNT2, POMK, POPDC1, POR, POU3F1, PPARD, PPFIBP1, PPM1A, PPM1B, PPM1K, PPM1L, PPME1, PPP1CC, PPP1R12C, PPP1R13B, PPP1R13L, PPP1R15A, PPP1R15B, PPP1R9B, PPP2R5A, PPP2R5D, PPP3CC, PPP6R1, PQBP1, PRCC, PRCP, PRDM2, PRDM4, PRKACA, PRKAR2B, PRKCA, PRKCD, PRKCE, PRKD1, PRKD2, PRNP, PROCA1, PROSER2, PRPF18, PRR14, PRRC2A, PRRG1, PRRG4, PRTG, PRX, PSAP, PSEN1, PSPN, PTBP1, PTCD1, PTEN, PTPRA, PTPRCAP, PTPRH, PTTG1, PUM1, PVRIG, PXK, PYGB, PYGM, QRICH2, QSOX1, RAB11B, RAB11FIP1, RAB22A, RAB2B, RAB30, RAB31, RAB33B, RAB35, RAB39B, RAB3B, RAB3IP, RAB40C, RAB43, RAB5A, RAB8B, RABGEF1, RABGGTB, RABIF, RACGAP1, RAD54L2, RAE1, RALBP1, RALGAPA1, RALGAPA2, RALGPS2, RALY, RAMAC, RANBP3, RANBP9, RAP2A, RAP2B, RAPGEF2, RAPH1, RASD1 (PMID 28818685)
- RASGEF1B, RASL11B, RASSF1, RB1CC1, RBBP5, RBBP6, RBM12, RBM14, RBM14-RBM4, RBM15, RBM22, RBM24, RBM33, RBM38, RBM4, RBM47, RBM4B, RBP1, RC3H1, RC3H2, RCAN3, RCOR1, RDH10, RELT, REPS2, RERE, RESF1, REST, RETREG3, REXO1, RFESD, RFPL4A, RFX1, RFX2, RFX3, RGMA, RGMB, RGS2, RHBDF1, RHEBL1, RHOC, RHOD, RHOV, RHPN2, RIC1, RIC8B, RICTOR, RILP, RIMS4, RIOK3, RIPK1, RIPK2, RIT1, RMC1, RMND5A, RND1, RNF10, RNF103, RNF11, RNF113A, RNF122, RNF139, RNF14, RNF150, RNF168, RNF19A, RNF19B, RNF24, RNF38, RNF40, RNFT2, RNPC3, RO60, RORA, RPL10, RPL37, RPL3L, RPS19, RPS19BP1, RPS3, RPS6KA5, RRAD, RRAGB, RRAGC, RRAGD, RRBP1, RSBN1, RSF1, RSKR, RSPH3, RSRP1, RTL5, RTN3, RTN4, RUBCN, RUNX1, RXRB, RYBP, S100A9, S1PR3, SAFB2, SAMD8, SAMTOR, SAP130, SAP18, SAP25, SAP30, SARAF, SASH1, SAV1, SBDS, SCAF1, SCAND3, SCAPER, SCARB2, SCARF2, SCPEP1, SCYL2, SDC4, SDCBP, SEC24B, SECISBP2L, SEL1L, SEMA3F, SEMA4A, SEMA4B, SEMA4F, SEMA6C, SEMA7A, SEPSECS, SERINC1, SERINC3, SERINC5, SERPINB8, SERPINB9, SERPINI1, SERTAD1, SERTAD2, SESN2, SESN3, SETD1B, SFMBT2, SFT2D2, SGMS2, SGPP1, SGTA, SGTB, SH2B1, SH2B3, SH3BP5 (PMID 28818685)
- SH3BP5L, MNMIP1, SH3GL2, SH3TC1, SHB, SHROOM2, SIDT2, SIK1, SIPA1L1, SIPA1L2, SIPA1L3, SIRT1, SIRT2, SIX1, SIX4, SKAP2, SKI, SKP1, SLAIN2, SLC10A3, SLC12A6, SLC16A10, SLC16A11, SLC17A7, SLC22A1, SLC22A15, SLC23A3, SLC25A12, SLC25A25, SLC25A27, SLC25A28, SLC25A52, SLC25A53, SLC27A1, SLC29A1, SLC35A5, SLC35E4, SLC35F5, SLC38A2, SLC41A2, SLC43A2, SLC44A2, SLC49A4, SLC5A3, SLC66A2, SLC6A8, SLC7A1, SLC7A11, SLC8B1, SLC9A1, SLFN5, SLIT2, SLU7, SMAP2, SMARCA2, SMARCD2, SMG9, SMIM14, SMIM29, SMOX, SMPD1, SMPD3, SMTN, SMURF2, SNAI1, SNAI2, SNAPC2, SNIP1, SNN, SNRK, SNX11, SNX15, SNX16, SNX25, SNX29, SNX30, SNX9, SOBP, SOCS1, SOCS4, SOCS5, SOCS7, SOD1, SOD2, SORBS1, SOS2, SOWAHC, SOX13, SOX8, SOX9, SP2, SP4, SP6, SPAG9, SPATA1, SPATA2, SPATS2, SPECC1L, SPEN, SPON2, SPPL3, SPRED2, SPRTN, SPRY2, SPRY4, SPRYD3, SPSB1, SPSB3, SPTAN1, SPTLC2, SQSTM1, SRARP, SRCAP, SRD5A1, SRGAP2, SRXN1, SSBP3, SSH2, STAM2, STARD3, STARD5, STAT3, STAU1, STIL, STIM2, STK10, STK17B, STK24, STK32C, STK35, STK38, STK38L, STON2, STRIP2, STRN, STX11, STX12, STX3, STX5, STX6, STX7, STXBP5, SUFU, SUGP1, SUGT1, SUPT5H, SUPT7L, SUSD6, SWT1, SYBU (PMID 28818685)
- SYF2, SYNJ1, SYNM, SYP, SYS1, SYT11, SYVN1, TAB2, TADA2B, TAF13, TAF3, TAF8, TANC1, TANC2, TANK, TAOK1, TAOK2, TAOK3, TBC1D10A, TBC1D12, TBC1D19, TBC1D25, TBC1D7, TBC1D8, TBPL1, TBX2, TBX3, ELOA, TCF20, TCP11L2, TEKT4, TEN1, TENM1, TENT4B, TENT5A, TENT5B, TENT5C, TEP1, TERF2IP, TESK1, TESK2, TET2, TEX14, TEX30, TFDP2, TFE3, TFPI2, TFPT, TFRC, TGFB1, TGM6, THAP1, THAP2, THAP3, THEMIS2, TICAM2, TIGD6, TIMM29, TIMP1, TIMP2, TIPARP, TLE3, TLE4, TLK2, TLL2, TLN1, TLNRD1, TLR1, TLR6, TM2D2, TMED7-TICAM2, TMEM107, TMEM115, TMEM127, TMEM131L, TMEM158, TMEM167B, TMEM169, TMEM170A, TMEM184C, TMEM185A, TMEM217, TMEM265, TMEM38B, TMEM50A, TMEM81, TMEM86A, TMOD3, TMSB10, TMX4, TNFRSF10D, TNFSF14, TNFSF9, TNK2, TNKS, TNPO1, TNRC18, TNRC6C, TOB1, TOB2, TOM1L2, TOP1, TOPORS, TOR1AIP2, TOR1B, TOR2A, TOR4A, TP53BP2, TP53I13, TP53INP1, TPBG, TPPP, TPRA1, TPRN, TPST1, TPST2, TRAF4, TRAF6, TRAFD1, TRAPPC6B, TRIB1, TRIM11, TRIM23, TRIM26, TRIM3, TRIM36, TRIM38, TRIM41, TRIM59, TRIM62, TRIM71, TRIM8, TROAP, TRPM4, TSC22D1, TSC22D2, TSC22D3, TSC22D4, TSHZ1, TSPAN12, TSPAN13, TSPAN5, TSPYL1, TSPYL2, TTBK2, TTC33, TTLL2, TTYH2, TUBB3, TUBB4B (PMID 28818685)
- TUFT1, TULP4, TUSC3, TUT7, TWSG1, TXNDC16, TXNIP, TXNL4B, TYW1B, UAP1, UBALD2, UBAP2, UBC, UBE2D1, UBE2H, UBE2J1, UBE2O, UBE2S, UBE2W, UBE3D, UBL3, UBN1, UBN2, UBR3, UBTD1, UBXN7, UFL1, UGCG, UHMK1, ULK1, ULK4, UNC119, UNC50, UNC5B, UNC79, UPF1, UPP1, USF3, USP12, USP20, USP38, USP42, USP53, VAMP1, VAMP2, VASN, VCPIP1, VEGFA, VGF, VPS4A, VPS4B, VSIR, VWA5A, VWA5B2, WASL, WDPCP, WDR26, WDR44, WDR45, WDR47, WDR7, WDTC1, WHAMM, WHRN, WIPF2, WIPI2, WNK1, WNT11, WSB1, XAB2, XKR8, XPO6, XRRA1, YBX1, YBX3, YJU2B, YLPM1, YOD1, YPEL2, YPEL3, YPEL5, YTHDF1, YTHDF3, YY1AP1, ZACN, ZBED4, ZBED6, ZBTB10, ZBTB18, ZBTB21, ZBTB3, ZBTB34, ZBTB37, ZBTB41, ZBTB43, ZBTB44, ZBTB5, ZBTB6, ZC2HC1A, ZC3H11A, ZC3H12A, ZC3H4, ZCCHC12, ZCCHC14, ZCCHC17, ZCCHC24, ZDHHC11, ZDHHC18, ZDHHC5, ZDHHC7, ZER1, ZFAND3, ZFAND4, ZFAND5, ZFHX2, ZFP36, ZFP37, ZFP69B, ZFYVE1, ZFYVE27, ZHX1-C8orf76, ZKSCAN5, ZMYM5, ZNF10, ZNF101, ZNF121, ZBTB35, ZNF138, ZNF143, ZNF175, ZNF18, ZNF184, ZNF20, ZNF212, ZNF213, ZNF222, ZNF224, ZNF227, ZNF235, ZNF254, ZNF264, ZNF280A, ZNF296, ZNF304, ZNF317, ZNF324, ZNF333, ZNF341, ZNF35, ZNF350 (PMID 28818685)
- ZNF354A, ZNF394, ZNF410, ZNF420, ZNF425, ZNF426, ZNF431, ZNF433, ZNF436, ZNF44, ZNF440, ZNF441, ZNF442, ZNF449, ZNF460, ZNF461, ZNF484, ZNF486, ZNF490, ZNF503, ZNF516, ZNF543, ZNF557, ZNF564, ZNF565, ZNF567, ZNF569, ZNF570, ZNF581, ZNF585A, ZNF592, ZNF609, ZNF615, ZNF622, ZNF625, ZNF627, ZNF641, ZNF646, ZNF668, ZNF669, ZNF674, ZNF675, ZNF687, ZNF697, ZNF703, ZNF707, ZNF71, ZNF721, ZNF746, ZNF775, ZNF782, ZNF791, ZNF800, ZNF805, ZNF821, ZNF823, ZNF844, ZNF852, ZNF878, ZNF92, ZRANB1, ZSCAN22, ZSCAN29, ZSWIM4, ZSWIM5, ZSWIM6, ZSWIM8, ZXDC (PMID 28818685)

Urethane affects the expression of mRNA:
- ADM2, BCAS1, BLZF1, CA9, CGREF1, CHMP1B, CHST8, CYP4F3, CYTH1, GPCPD1, IRF2BPL, LRRC14, LYSMD1, MAGEE1, MKRN3, P3H2, PNMA1, POU4F1, PTER, PYROXD1, RBM48, SELPLG, SH2D5, SHANK2, SOS1, SPIN4, TAT, TBCC, TMEM140, TRIM32, TSSK6, USP35, VLDLR, ZBTB38, ZC3H10, ZKSCAN8, ZNF112, ZNF155, ZNF529, ZNF628, ZNF70, ZXDA, ZXDB (PMID 28818685)

Urethane results in increased mutagenesis of gene:
- HRAS (PMID 10779650)

Interactions in context:
- HRAS protein promotes the reaction [Urethane results in increased expression of CCND1 protein] (PMID 11307925)
- Urethane results in increased expression of and results in increased secretion of CSF2 protein (PMID 18082304)
- Urethane inhibits the reaction [lipopolysaccharide, E coli O55-B5 results in increased secretion of CXCL8 protein] (PMID 36416909)
- CYP2E1 protein results in increased oxidation of Urethane (PMID 1664256)
- Urethane promotes the reaction [gamma-Aminobutyric Acid binds to and results in increased activity of [GABRA1 protein binds to GABRB2 protein binds to GABRG2 protein]] (PMID 11812690)
- Urethane inhibits the reaction [Excitatory Amino Acid Agonists binds to and results in increased activity of [GRIN1 protein binds to GRIN2A protein]] (PMID 11812690)
- HRAS protein results in increased susceptibility to Urethane (PMID 10779650, 11552296)
- Urethane results in increased expression of and results in increased secretion of IFNG protein (PMID 18082304)
- Urethane results in increased expression of and results in increased secretion of IL1A protein (PMID 18082304)
- Urethane results in increased expression of and results in increased secretion of IL1B protein (PMID 18082304)
- Urethane results in increased expression of and results in increased secretion of IL2 protein (PMID 18082304)
- Urethane results in increased expression of and results in increased secretion of IL6 protein (PMID 18082304)

Effects on cell and tissue processes:
- Urethane results in increased cell population proliferation, in Lung, Cell Line, Tumor (PMID 26524634)
